CSNK1G3
Organism: Homo sapiens
Identifier: Q9Y6M4
Protein name: Casein kinase I isoform gamma-3

Regulation collected from pathway and interaction resources:
Binding partners, no direction known: NSF [SPIKE; PMID 20562859]

Intercellular roles and location: intracellular, receptor